Organism: Rickettsia peacockii (strain Rustic)

Sub-pathway: lipid IV(A) from (3R)-3-hydroxytetradecanoyl-[acyl-carrier-protein] and UDP-N-acetyl-alpha-D-glucosamine
Step 1 of 6: Acyl-[acyl-carrier-protein]--UDP-N-acetylglucosamine O-acyltransferase, gene lpxA (RPR_00035), UniProt C4K0C1, EC 2.3.1.129
  a (3R)-hydroxyacyl-[ACP] + UDP-N-acetyl-alpha-D-glucosamine = a UDP-3-O-[(3R)-3-hydroxyacyl]-N-acetyl-alpha-D-glucosamine + holo-[ACP] [RHEA:67812]
  Location: Cytoplasm
  Evidence for the pathway: by sequence model
Step 6 of 6: Tetraacyldisaccharide 4'-kinase, gene lpxK (RPR_01355), UniProt C4K0S8, EC 2.7.1.130
  a lipid A disaccharide + ATP = a lipid IVA + ADP + H(+) [RHEA:67840]
  Function: Transfers the gamma-phosphate of ATP to the 4'-position of a tetraacyldisaccharide 1-phosphate intermediate (termed DS-1-P) to form tetraacyldisaccharide 1,4'-bis-phosphate (lipid IVA).
  Evidence for the pathway: by sequence model

Pathway: lipid IV(A) biosynthesis (glycolipid biosynthesis) in Rickettsia peacockii (strain Rustic).
